Organism: Homo sapiens
Source: CORUM
Cell line: HEK293T mitochondria
Purification: far western blotting; pull down
Reference: PMID 20053669

Subunits (2):
- DNAJC19 (DnaJ heat shock protein family (Hsp40) member C19): Mitochondrial import inner membrane translocase subunit TIM14
- PAM16 (presequence translocase associated motor 16): Mitochondrial import inner membrane translocase subunit TIM16

Complex: TIM23(motor) subcomplex (DNAJC19, PAM16), mitochondrial
Magmas localizes into mitochondria and is peripherally associated with inner mitochondrial membrane in humans. Magmas forms a stable subcomplex with J-protein Pam18 or DnaJC19 through its C-terminal region and is tethered to TIM23 complex. It is proposed that the mutations resulting in decreased stability of functional Magmas-DnaJC19 subcomplex at human TIM23 channel leads to impaired protein import and cellular respiration in DCM patients (PMID:20053669). The TIM23 complex is anchored to the inner mitochondrial membrane (IMM) and exists as a hetero-oligomeric complex, composed of various subunits. It consists of an integral membrane embedded core complex as well as an import motor. The core complex contains three essential subunits named TIM17A/B, TIM23, and TIM50. Additionally, the membrane-embedded part has the two non-essential subunits TIM21 and ROMO1. The import motor, also known as the presequence translocase-associated motor (PAM) complex, drives translocation across the IMM, aided by ATP hydrolysis, and consists of TIM44, mtHSP70, DNAJC15/19, TIM16, and GRPEL1/2 (PMID: 34064758).
Synonyms: DNAJC19-PAM16 subcomplex; MAGMAS-TIM14 subcomplex; TIMM14-TIMM16 subcomplex; PAM subcomplex DNAJC19, PAM16)(
Functions: PAM complex, Tim23 associated import motor; mitochondrion; mitochondrial inner membrane; protein targeting to mitochondrion; mitochondrial transport; protein import into mitochondrial matrix
Disease: In humans, absence of a functional DnaJC19 leads to dilated cardiac myophathic syndrome (DCM), a genetic disorder with characteristic features of cardiac myophathy and neurodegeneration.
